PRKCB
Type: protein
Organism: Homo sapiens
Identifier: P05771
Protein name: Protein kinase C beta type

Targets:
1. PRKCB up-regulates the activity of  by phosphorylation at Thr417, Thr418, Thr283. PMID 16111671
2. PRKCB up-regulates ANXA1 by phosphorylation at Ser27. PMID 24103589
3. PRKCB stabilizes CFLAR by phosphorylation at Ser193. PMID 19343040
4. PRKCB up-regulates CHAT by phosphorylation at Thr373, Ser464, Ser465, Ser594, Ser558. PMID 12486117, PMID 15381704
5. PRKCB up-regulates the activity of EEF1A1 by phosphorylation at Ser53. PMID 20923971
6. PRKCB up-regulates the activity of EEF1A2 by phosphorylation at Ser53. PMID 20923971
7. PRKCB up-regulates EIF4E by phosphorylation at Ser209. PMID 8662663
8. PRKCB up-regulates the activity of GRIN2B by phosphorylation at Ser1323, Ser1303. PMID 11306676
9. PRKCB up-regulates the activity of GRM5 by phosphorylation at Ser840, Thr841. PMID 15894802
10. PRKCB up-regulates the activity of GSTP1 by phosphorylation at Ser43, Ser185. PMID 15604283
11. PRKCB up-regulates the activity of ICOSLG by phosphorylation at Ser285. PMID 24837102
12. PRKCB up-regulates the activity of ILF3 by phosphorylation at Ser647. PMID 20870937
13. PRKCB up-regulates the activity of MGluR (protein family) by phosphorylation. PMID 15894802
14. PRKCB up-regulates the quantity of MSX2 by phosphorylation at Thr135, Thr141. PMID 22633971
15. PRKCB up-regulates NCF1 by phosphorylation at Ser315, Ser379, Ser328, Ser370, Ser359, Ser320, Ser303, Ser304. PMID 12056906
16. PRKCB up-regulates NFE2L2 by phosphorylation at Ser40. PMID 12198130
17. PRKCB up-regulates the activity of NOX1 by phosphorylation at Thr430. PMID 25228390
18. PRKCB up-regulates the activity of NRGN by phosphorylation at Ser36. PMID 8080473
19. PRKCB up-regulates the activity of OCLN by phosphorylation at Ser340. PMID 11502742
20. PRKCB up-regulates the activity of PIK3CG by phosphorylation at Ser582. PMID 23824069
21. PRKCB up-regulates the activity of PRKCB by phosphorylation at Ser661. PMID 17115692, PMID 10828076
22. PRKCB up-regulates PRKCB by phosphorylation at Thr642. PMID 17115692
23. PRKCB up-regulates the activity of PSEN1 by phosphorylation at Ser346. PMID 14576165
24. PRKCB up-regulates RAF1 by phosphorylation at Ser497, Ser619. PMID 8288587
25. PRKCB up-regulates the activity of TFEB by phosphorylation at Ser467, Ser466. PMID 23599343
26. PRKCB up-regulates the activity of TOP2A by phosphorylation at Ser29. PMID 12569090
27. PRKCB up-regulates the activity of TP73 by phosphorylation at Ser388. PMID 19158275
28. PRKCB up-regulates the activity of TRPV1 by phosphorylation at Thr705. PMID 24920628
29. PRKCB up-regulates TYR by phosphorylation at Ser523, Ser527. PMID 10347209
30. PRKCB up-regulates the quantity of VIM by phosphorylation. PMID 23974215
31. PRKCB stabilizes VTN by phosphorylation at Ser381. PMID 9030777
32. PRKCB down-regulates the activity of BTK by phosphorylation at Ser180. PMID 11598012
33. PRKCB down-regulates C5AR1 by phosphorylation at Ser334. PMID 17145764
34. PRKCB down-regulates the activity of CASR by phosphorylation at Thr888. PMID 12356761
35. PRKCB down-regulates the activity of CYTH2 by phosphorylation at Ser392. PMID 10531036
36. PRKCB down-regulates the activity of EIF6 by phosphorylation at Ser235. PMID 14654845
37. PRKCB down-regulates the activity of EWSR1 by phosphorylation at Ser266. PMID 9341188
38. PRKCB down-regulates the activity of GJA1 by phosphorylation at Ser368. PMID 10871288
39. PRKCB down-regulates GSK3A by phosphorylation at Ser21. PMID 11884598
40. PRKCB down-regulates the activity of HABP4 by phosphorylation at Thr354, Thr375. PMID 14699138
41. PRKCB down-regulates IBTK by phosphorylation at Ser1203, Ser1200. PMID 21482705
42. PRKCB down-regulates KCNC4 by phosphorylation at Ser21, Ser15. PMID 7993631, PMID 9649584
43. PRKCB down-regulates the activity of KIR3DL1 by phosphorylation at Ser415. PMID 17911614
44. PRKCB down-regulates the activity of LASP1 by phosphorylation at Ser146. PMID 12571245
45. PRKCB down-regulates the activity of MAPT by phosphorylation at Ser324. PMID 10090741
46. PRKCB down-regulates the quantity of MEP1B by phosphorylation at Ser687. PMID 12941954
47. PRKCB down-regulates the activity of MFN1 by phosphorylation at Ser86. PMID 30659190
48. PRKCB down-regulates the activity of NOS3 by phosphorylation at Thr495. PMID 24379783
49. PRKCB down-regulates ORAI1 by phosphorylation at Ser27, Ser30. PMID 20534587
50. PRKCB down-regulates the activity of PRKAA1 by phosphorylation at Ser496. PMID 27784766
51. PRKCB down-regulates the activity of RB1 by phosphorylation at Ser780. PMID 29088742
52. PRKCB down-regulates the activity of SLC6A9 by phosphorylation at Thr590, Ser625, Thr19, Ser239, Thr276. PMID 21864610
53. PRKCB down-regulates STMN1 by phosphorylation at Ser38, Ser25. PMID 7637391, PMID 9271428
54. PRKCB down-regulates the activity of STXBP1 by phosphorylation at Ser313. PMID 12519779
55. PRKCB down-regulates TNNI3 by phosphorylation at Thr143, Ser42, Ser44. PMID 17010989, PMID 15769444
56. PRKCB down-regulates the activity of TRPV6 by phosphorylation at Thr728, Ser184. PMID 19805577
57. PRKCB acts, with unknown effect, on ANXA2 by phosphorylation at Ser2. PMID 8898866
58. PRKCB acts, with unknown effect, on CD5 by phosphorylation at Thr434, Thr436. PMID 11123317
59. PRKCB acts, with unknown effect, on DAB2 by phosphorylation at Ser24. PMID 10542228
60. PRKCB acts, with unknown effect, on GAP43 by phosphorylation at Ser41. PMID 2140056
61. PRKCB acts, with unknown effect, on ITGB2 by phosphorylation at Ser745, Thr758. PMID 11700305
62. PRKCB acts, with unknown effect, on ITGB7 by phosphorylation at Thr783. PMID 12682249
63. PRKCB acts, with unknown effect, on LMNB1 by phosphorylation at Ser405, Ser395. PMID 8034666
64. PRKCB acts, with unknown effect, on MARCKS by phosphorylation at Ser159, Ser170, Ser163. PMID 8422248
65. PRKCB acts, with unknown effect, on PA2G4 by phosphorylation at Thr366, Ser363. PMID 11325528
66. PRKCB acts, with unknown effect, on PRKCB by phosphorylation at Ser16, Thr17. PMID 2377895
67. PRKCB acts, with unknown effect, on PTPN11 by phosphorylation at Ser576, Ser595. PMID 11781100
68. PRKCB acts, with unknown effect, on RAB11A by phosphorylation at Ser177. PMID 22188018
69. PRKCB acts, with unknown effect, on RPS6KB2 by phosphorylation at Ser473. PMID 12529391
70. PRKCB acts, with unknown effect, on RRAD by phosphorylation at Ser273, Ser290, Ser299, Ser214, Ser257. PMID 9677319
71. PRKCB acts, with unknown effect, on SDC2 by phosphorylation at Ser188, Ser187. PMID 9244383
72. PRKCB acts, with unknown effect, on STXBP1 by phosphorylation at Ser306. PMID 12519779